# Osbpl1a, oxysterol binding protein-like 1A (Rattus norvegicus)

Lipid-related gene in the LIPID MAPS Proteome Database (LMP012984). Gene ID 259221. UniProt Q8K4M9.

Map Location: chromosome:18
Summary: human homolog is a member of the family of eukaryotic intracellular lipid receptors and may be involved in vesicle transport [RGD, Feb 2006]
Function: Binds phospholipids; exhibits strong binding to phosphatidic acid and weak binding to phosphatidylinositol 3- phosphate. Stabilizes GTP-bound RAB7A on late endosomes/lysosomes and alters functional properties of late endocytic compartments via its interaction with RAB7A
Similarity: Belongs to the OSBP family
Similarity: Contains 1 PH domain. {ECO:0000255 PROSITE- ProRule:PRU00145}.
Similarity: Contains 3 ANK repeats. {ECO:0000255 PROSITE- ProRule:PRU00023}.
Subcellular Location: Late endosome . Note=Co- localizes with RAB7A, RAB9A and LAMP1 in late endosomes
Subunit: Interacts with VAPA. Interacts with the GTP-bound form of RAB7A (By similarity). Interacts with OAS1B (By similarity)
Tissue Specificity: Detected in prostate and liver
GO function: lipid binding (IEA)
GO process: lipid transport (IEA)
GO component: late endosome (ISS)
Domains: Ankyrin repeat; Ankyrin repeat-containing domain; Oxysterol-binding protein; Oxysterol-binding protein, conserved site; Pleckstrin homology domain; Pleckstrin homology-like domain